Caption: Depiction of metabolic pathways of tryptophan. Serotonin, and kynurenine pathways (in yellow boxes) are processes occurring endogenously within host metabolism. Indole pyruvate pathway occurs intestinally as a result of enzymatic degradations performed by the microbiota population in three separate pathways; tryptophan dehydrogenase pathway, tryptophanase pathway, and the aromatic amino acid transaminase pathway. All catabolites are produced intestinally with the exception of indoxyl sulfate (in the grey box), which is produced hepatically [].
Paper: Microbial-Derived Tryptophan Catabolites, Kidney Disease and Gut Inflammation. Avra Melina Madella, et al. Toxins (Basel). 2022 Sep;14(9):645. PMC9505404, F2
Pathway figure: Microbial-Derived Tryptophan Catabolites, Kidney Disease and Gut Inflammation
